# SPDYE4
Organism: Homo sapiens
Identifier: A6NLX3
Protein name: Speedy protein E4

Regulation collected from pathway and interaction resources:
1. Binding partners, no direction known: CDK5 [HINT, HuRI, IntAct; PMID 35016035, 32296183]; CKS1B [HINT, HuRI, IntAct; PMID 35016035, 32296183]

Intercellular roles and location: intracellular